EC 2.6.1.90: dTDP-3-amino-3,6-dideoxy-alpha-D-galactopyranose transaminase (BRENDA)
Reaction: dTDP-3-amino-3,6-dideoxy-alpha-D-galactopyranose + 2-oxoglutarate = dTDP-3-dehydro-6-deoxy-alpha-D-galactopyranose + L-glutamate
Class: Transferases > Transferring nitrogenous groups > Transaminases
Synonyms: FdtB, RavAMT, TDP-3-keto-6-deoxy-D-galactose-3-aminotransferase
MetaCyc pathways: dTDP-3-acetamido-alpha-D-fucose biosynthesis; dTDP-alpha-D-ravidosamine and dTDP-4-acetyl-alpha-D-ravidosamine biosynthesis

Pfoestl, A.; Hofinger, A.; Kosma, P.; Messner, P. Biosynthesis of dTDP-3-acetamido-3,6-dideoxy-alpha-D-galactose in Aneurinibacillus thermoaerophilus L420-91T (2003), J. Biol. Chem., 278, 26410-26417.
Organisms: Aneurinibacillus thermoaerophilus, Aneurinibacillus thermoaerophilus L420-91T, DSM 10154
Protein: fdtB (Q6T1W6) [Aneurinibacillus thermoaerophilus, Aneurinibacillus thermoaerophilus L420-91T, DSM 10154]
Reaction and mechanism: dTDP-3-amino-3,6-dideoxy-alpha-D-galactopyranose + 2-oxoglutarate = dTDP-3-dehydro-6-deoxy-alpha-D-galactopyranose + L-glutamate (the reaction occurs in the reverse direction) [Aneurinibacillus thermoaerophilus]
Natural substrates and products: dTDP-3-dehydro-6-deoxy-alpha-D-galactopyranose + L-glutamate -> dTDP-3-amino-3,6-dideoxy-alpha-D-galactopyranose + 2-oxoglutarate (the glycan chain of the S-layer protein of Aneurinibacillus thermoaerophilus L420-91T (DSM 10154) consists of D-rhamnose and 3-acetamido-3,6-dideoxy-D-galactose (D-Fucp3NAc). Thymidine diphosphate-activated (D-Fucp3NAc) serves as precursor for the assembly of structural polysaccharides in Gram-positive and Gram-negative organisms. The biosynthesis of dTDP-3-acetamido-3,6-dideoxy-alpha-D-galactose (dTDP-D-Fucp3NAc) involves five enzymes. FdtB is involved in this pathway) [Aneurinibacillus thermoaerophilus, Aneurinibacillus thermoaerophilus L420-91T, DSM 10154]
Substrates and products: dTDP-3-dehydro-6-deoxy-alpha-D-galactopyranose + L-glutamate -> dTDP-3-amino-3,6-dideoxy-alpha-D-galactopyranose + 2-oxoglutarate [Aneurinibacillus thermoaerophilus, Aneurinibacillus thermoaerophilus L420-91T, DSM 10154]
Cofactors: pyridoxal 5'-phosphate [Aneurinibacillus thermoaerophilus]
Metals and ions: metal ions are not required [Aneurinibacillus thermoaerophilus]
pH optimum: 7.4 (assay at) [Aneurinibacillus thermoaerophilus]
Temperature optimum: 37 °C (assay at) [Aneurinibacillus thermoaerophilus]; 50-55 °C [Aneurinibacillus thermoaerophilus]
Stability: to increase the stability, the enzyme is concentrated by ultrafiltration before storage at 4°C or -20°C and supplemented with 50% glycerol [Aneurinibacillus thermoaerophilus]
Storage: 4°C, the concentrated enzyme preparations are stable at 4°C for several months with only a marginal decrease of enzyme activity [Aneurinibacillus thermoaerophilus]
Cloning: overexpression in Escherichia coli [Aneurinibacillus thermoaerophilus]
Names used: FdtB [Aneurinibacillus thermoaerophilus]

Kharel, M.K.; Lian, H.; Rohr, J. Characterization of the TDP-D-ravidosamine biosynthetic pathway: one-pot enzymatic synthesis of TDP-D-ravidosamine from thymidine-5-phosphate and glucose-1-phosphate (2011), Org. Biomol. Chem., 9, 1799-1808.
Organisms: Streptomyces ravidus
Natural substrates and products: dTDP-3-dehydro-6-deoxy-alpha-D-galactopyranose + L-glutamate -> dTDP-3-amino-3,6-dideoxy-alpha-D-galactopyranose + 2-oxoglutarate (the enzyme is involved in the conversion of D-glucose-1-phosphate to dTDP-D-ravidosamine)
Substrates and products: dTDP-3-dehydro-6-deoxy-alpha-D-galactopyranose + L-glutamate -> dTDP-3-amino-3,6-dideoxy-alpha-D-galactopyranose + 2-oxoglutarate
Subunits: dimer (2 * 41710, SDS-PAGE)
Molecular weight: 41710 Da (2 * 41710, SDS-PAGE)
pH optimum: 7.5 (assay at)
Temperature optimum: 37 °C (assay at); 50-55 °C
Cloning: expression in Escherichia coli
Application: synthesis (synthesis of TDP-D-ravidosamine, necessary for future in vitro glycosylation assays. TDP-D-ravidosamine is the anticipated sugar donor substrate of RavGT (the glycosyltransferase that links D-ravidosamine to the polyketide derived backbone defuco-gilvocarcin V). Defuco-gilvocarcin V exhibits superior anticancer/antibacterial activities)
Names used: RavAMT; TDP-3-keto-6-deoxy-D-galactose-3-aminotransferase

Pandey, R.; Parajuli, P.; Chu, L.; Darsandhari, S.; Sohng, J. Biosynthesis of amino deoxy-sugar-conjugated flavonol glycosides by engineered Escherichia coli (2015), Biochem. Eng. J., 101, 191-199.
Organisms: Aneurinibacillus thermoaerophilus
Protein: fdtB (Q6T1W6)
Cofactors: enzyme utilizes an oxidized quinone as co-factor
Application: synthesis engineering of Escherichia coli to divert the flow of carbon flux from glucose-1-phosphate to thymidine diphosphate 4-oxo 6-deoxy-D-glucose (dTKDG), an intermediate of various dTDP-sugars. Glucose phosphate isomerase, glucose-6-phosphate dehydrogenase and uridylyltransferase genes are deleted while dTDP-D-glucose synthase and dTDP-D-glucose 4,6-dehydratase are overexpressed to produce a pool of dTKDG in the cell cytosol. The flow of dTKDG is further diverted to dTDP-D-viosamine, dTDP 4-amino 4,6-dideoxy-D-galactose, and dTDP 3-amino 3,6-dideoxy-D-galactose sugars using sugar aminotransferases gerB, wecE, and fdtB, respectively, from different sources. These sugar moieties are transferred to the 3-hydroxyl position of quercetin and kaempferol with the help of Arabidopsis thaliana glycosyltransferase ArGT3
Names used: FdtB